Subunit: SPIN3
Organism: Homo sapiens

Complexes listed under this subunit:
- SPIN3 x4 [PDB; PDB:5a1h]